Calcium overload in substantia nigra dopaminergic neurons leading to parkinsonian deficits
Homo sapiens pathway, WikiPathways WP5713
Classified as: brain disease pathway; bone cell; neuron

Molecular Adverse Outcome Pathway for AOP 464, "Calcium overload in dopaminergic neurons of the substantia nigra leading to parkinsonian motor deficits". Key Event nodes and the relationships between them are from AOP-Wiki RDF 97191db (2026-08-01); the green pathway nodes are the molecular pathways mapped to each Key Event and approved in the molAOP Builder (snapshot 2026-08-13).

Interactions (the order is not curated; it follows the arrows of the diagram):
1. KE2036: Activation of metabotropic glutamate receptor is linked to [GPCRs, class C metabotropic glutamate, pheromone]
2. KE2036: Activation of metabotropic glutamate receptor -> KE2037: Inositol triphosphate receptor activation
3. KE2037: Inositol triphosphate receptor activation -> KE389: Increased, Intracellular Calcium overload
4. KE389: Increased, Intracellular Calcium overload -> KE177: Increase, Mitochondrial dysfunction
5. KE389: Increased, Intracellular Calcium overload -> KE2038: Activation of calpain signalling
6. KE389: Increased, Intracellular Calcium overload -> KE2017: Endoplasmic reticulum stress
7. KE177: Increase, Mitochondrial dysfunction is linked to [Electron transport chain: OXPHOS system in mitochondria]
8. KE177: Increase, Mitochondrial dysfunction is linked to [Mitochondrial complex I assembly model OXPHOS system]
9. KE177: Increase, Mitochondrial dysfunction is linked to [Mitochondrial beta-oxidation]
10. KE177: Increase, Mitochondrial dysfunction is linked to [Mitochondrial carrier deficiency associated with shuttle disturbances]
11. KE177: Increase, Mitochondrial dysfunction is linked to [Oxidative phosphorylation]
12. KE177: Increase, Mitochondrial dysfunction is linked to [TCA cycle (aka Krebs or citric acid cycle)]
13. KE177: Increase, Mitochondrial dysfunction -> KE1392: Increase, Oxidative Stress
14. KE177: Increase, Mitochondrial dysfunction -> KE1585: Proteasomal dysfunction
15. KE1392: Increase, Oxidative Stress is linked to [Oxidative damage response]
16. KE1392: Increase, Oxidative Stress is linked to [Oxidative stress response]
17. KE1392: Increase, Oxidative Stress is linked to [Molecular pathway for oxidative stress]
18. KE1392: Increase, Oxidative Stress -> KE1585: Proteasomal dysfunction
19. KE1392: Increase, Oxidative Stress -> KE1547: Mitochondrial Injury
20. KE1392: Increase, Oxidative Stress -> KE1605: Accumulation of misfolded proteins
21. KE1585: Proteasomal dysfunction is linked to [Proteasome degradation]
22. KE1585: Proteasomal dysfunction -> KE1605: Accumulation of misfolded proteins
23. KE1605: Accumulation of misfolded proteins is linked to [Unfolded protein response]
24. KE1605: Accumulation of misfolded proteins -> KE2017: Endoplasmic reticulum stress
25. KE1605: Accumulation of misfolded proteins -> KE2188: Activation, caspases
26. KE2017: Endoplasmic reticulum stress is linked to [Unfolded protein response]
27. KE2017: Endoplasmic reticulum stress -> KE1512: Unfolded Protein Response
28. KE1512: Unfolded Protein Response is linked to [Unfolded protein response]
29. KE1512: Unfolded Protein Response -> KE2188: Activation, caspases
30. KE2188: Activation, caspases is linked to [Apoptosis]
31. KE2188: Activation, caspases -> KE1825: Increase, Cell death
32. KE1825: Increase, Cell death is linked to [Apoptosis modulation and signaling]
33. KE1825: Increase, Cell death is linked to [Nanoparticle triggered regulated necrosis]
34. KE1825: Increase, Cell death is linked to [Apoptosis]
35. KE1825: Increase, Cell death is linked to [Autophagy]
36. KE1825: Increase, Cell death -> KE896: Parkinsonian motor deficits
37. KE896: Parkinsonian motor deficits is linked to [Parkinson's disease pathway]
38. KE1547: Mitochondrial Injury -> KE1812: Increase, Cytochrome c release
39. KE1812: Increase, Cytochrome c release is linked to [Apoptosis]
40. KE1812: Increase, Cytochrome c release -> KE2188: Activation, caspases
41. KE2038: Activation of calpain signalling -> KE1825: Increase, Cell death
42. KE2039: Inhibition GABAA receptor is linked to [GABA receptor signaling]
43. KE2039: Inhibition GABAA receptor -> KE1527: Increase, Cell membrane depolarization
44. KE1527: Increase, Cell membrane depolarization is linked to [GABA and glutamate signalling in epileptogenesis]
45. KE1527: Increase, Cell membrane depolarization -> KE2187: Opening, voltage-gated calcium channels
46. KE2187: Opening, voltage-gated calcium channels -> KE389: Increased, Intracellular Calcium overload
47. KE388: Overactivation, NMDARs is linked to [GABA and glutamate signalling in epileptogenesis]
48. KE388: Overactivation, NMDARs -> KE1527: Increase, Cell membrane depolarization
49. KE388: Overactivation, NMDARs -> KE389: Increased, Intracellular Calcium overload

Linked pathways: Parkinson's disease pathway; Mitochondrial complex I assembly model OXPHOS system; Apoptosis modulation and signaling; TCA cycle (aka Krebs or citric acid cycle); Unfolded protein response; Autophagy; Apoptosis; GABA and glutamate signalling in epileptogenesis; GABA receptor signaling; Mitochondrial beta-oxidation; Oxidative stress response; Nanoparticle triggered regulated necrosis; Oxidative damage response; GPCRs, class C metabotropic glutamate, pheromone; Molecular pathway for oxidative stress; Electron transport chain: OXPHOS system in mitochondria; Mitochondrial carrier deficiency associated with shuttle disturbances; Oxidative phosphorylation; Proteasome degradation
Notes on components:
- [Parkinson's disease pathway]: molAOP Builder mapping: medium confidence, undefined connection; assessment relationship=unclear, basis=known, specificity=includes, coverage=minor; approved 2026-08-10T11:45:32.068658
- [Mitochondrial complex I assembly model OXPHOS system]: molAOP Builder mapping: high confidence, responsive connection; assessment relationship=None, basis=None, specificity=None, coverage=None; approved 2026-07-29T17:45:03.200664
- [Apoptosis modulation and signaling]: molAOP Builder mapping: high confidence, causative connection; assessment relationship=None, basis=None, specificity=None, coverage=None; approved 2026-05-11T18:16:47.739924
- [TCA cycle (aka Krebs or citric acid cycle)]: molAOP Builder mapping: medium confidence, undefined connection; assessment relationship=None, basis=None, specificity=None, coverage=None; approved 2026-05-11T18:32:08.534730
- [Unfolded protein response]: molAOP Builder mapping: high confidence, causative connection; assessment relationship=causative, basis=known, specificity=specific, coverage=complete; approved 2026-07-29T16:18:45.789875
- [Unfolded protein response]: molAOP Builder mapping: high confidence, responsive connection; assessment relationship=responsive, basis=known, specificity=specific, coverage=keysteps; approved 2026-07-29T16:18:23.366688
- [Autophagy]: molAOP Builder mapping: medium confidence, other connection; assessment relationship=None, basis=None, specificity=None, coverage=None; approved 2026-07-23T09:05:48.120759
- [Apoptosis]: molAOP Builder mapping: high confidence, other connection; assessment relationship=None, basis=None, specificity=None, coverage=None; approved 2026-07-23T09:05:46.678943
- [GABA and glutamate signalling in epileptogenesis]: molAOP Builder mapping: high confidence, causative connection; assessment relationship=causative, basis=known, specificity=includes, coverage=keysteps; approved 2026-08-13T12:31:54.223415
- [GABA receptor signaling]: molAOP Builder mapping: high confidence, causative connection; assessment relationship=causative, basis=known, specificity=specific, coverage=keysteps; approved 2026-08-10T07:43:03.435437
- [Mitochondrial beta-oxidation]: molAOP Builder mapping: medium confidence, undefined connection; assessment relationship=None, basis=None, specificity=None, coverage=None; approved 2026-05-11T18:35:50.387531
- [Oxidative stress response]: molAOP Builder mapping: high confidence, responsive connection; assessment relationship=None, basis=None, specificity=None, coverage=None; approved 2026-03-03T11:59:04.831564
- [Nanoparticle triggered regulated necrosis]: molAOP Builder mapping: high confidence, causative connection; assessment relationship=None, basis=None, specificity=None, coverage=None; approved 2026-04-13T08:09:29.271039
- [Apoptosis]: molAOP Builder mapping: high confidence, causative connection; assessment relationship=causative, basis=known, specificity=includes, coverage=keysteps; approved 2026-08-10T08:08:25.675370
- [Unfolded protein response]: molAOP Builder mapping: high confidence, responsive connection; assessment relationship=responsive, basis=known, specificity=specific, coverage=keysteps; approved 2026-08-10T07:44:50.242977
- [Oxidative damage response]: molAOP Builder mapping: high confidence, responsive connection; assessment relationship=responsive, basis=known, specificity=includes, coverage=minor; approved 2026-07-29T16:47:55.081287
- [GABA and glutamate signalling in epileptogenesis]: molAOP Builder mapping: medium confidence, other connection; assessment relationship=bidirectional, basis=likely, specificity=loose, coverage=keysteps; approved 2026-08-13T12:08:47.565841
- [GPCRs, class C metabotropic glutamate, pheromone]: molAOP Builder mapping: high confidence, causative connection; assessment relationship=causative, basis=known, specificity=specific, coverage=minor; approved 2026-08-13T12:05:51.757481
- [Molecular pathway for oxidative stress]: molAOP Builder mapping: high confidence, other connection; assessment relationship=None, basis=None, specificity=None, coverage=None; approved 2026-03-03T08:48:52.213466
- [Electron transport chain: OXPHOS system in mitochondria]: molAOP Builder mapping: high confidence, other connection; assessment relationship=bidirectional, basis=known, specificity=includes, coverage=keysteps; approved 2026-07-29T16:51:24.932272
- [Apoptosis]: molAOP Builder mapping: high confidence, causative connection; assessment relationship=causative, basis=known, specificity=includes, coverage=complete; approved 2026-08-10T10:05:38.206990
- [Mitochondrial carrier deficiency associated with shuttle disturbances]: molAOP Builder mapping: medium confidence, causative connection; assessment relationship=None, basis=None, specificity=None, coverage=None; approved 2026-03-01T12:25:08.715823
- [Oxidative phosphorylation]: molAOP Builder mapping: high confidence, other connection; assessment relationship=None, basis=None, specificity=None, coverage=None; approved 2026-07-23T09:05:45.158003
- [Proteasome degradation]: molAOP Builder mapping: high confidence, causative connection; assessment relationship=causative, basis=known, specificity=specific, coverage=keysteps; approved 2026-08-10T08:21:16.601463
References:
- Martens M et al. (2022) Providing Adverse Outcome Pathways from the AOP-Wiki in a Semantic Web Format to Increase Usability and Accessibility of the Content Appl In Vitro Toxicol. PMID 35388368
- Martens M et al. (2018) Introducing WikiPathways as a Data-Source to Support Adverse Outcome Pathways for Regulatory Risk Assessment of Chemicals and Nanomaterials Front Genet. PMID 30622555